Organism: Mirabilis jalapa (Garden four-o'clock)

Member: 4,5-DOPA dioxygenase extradiol, gene DOD, UniProt B6F0W8, EC 1.13.11.29
  L-dopa + O2 = 4-(L-alanin-3-yl)-2-hydroxy-cis,cis-muconate 6-semialdehyde + H(+) [RHEA:21220] PMID:19366710
  Cofactors: Zn(2+), Fe(2+)
  Location: Cytoplasm
  Function: Opens the cyclic ring of dihydroxy-phenylalanine (DOPA) between carbons 4 and 5, thus producing an unstable seco-DOPA that rearranges nonenzymatically to betalamic acid. Produces mainly (S)-betalamic acid. Required for the coloration of flowers.

Pathway: betalain biosynthesis (pigment biosynthesis) in Mirabilis jalapa (Garden four-o'clock).
